C1c-C4a:C1c-*:C5a+O1a-C5a+O4a
KEGG reaction class RC02301 (atom-type changes at the reaction centre, the different atoms and the matched atoms)

Substrate-product pairs
Methylglyoxal / 6-Deoxy-5-ketofructose 1-phosphate
6-Deoxy-5-ketofructose 1-phosphate / Hydroxypyruvaldehyde phosphate

Reactions
L-Aspartate 4-semialdehyde + 6-Deoxy-5-ketofructose 1-phosphate <=> 2-Amino-3,7-dideoxy-D-threo-hept-6-ulosonic acid + Hydroxypyruvaldehyde phosphate (R08568)
Methylglyoxal + D-Fructose 1,6-bisphosphate <=> D-Glyceraldehyde 3-phosphate + 6-Deoxy-5-ketofructose 1-phosphate (R10049)
Methylglyoxal + D-Fructose 1-phosphate <=> D-Glyceraldehyde + 6-Deoxy-5-ketofructose 1-phosphate (R10050)

Orthologs
fructose-bisphosphate aldolase / 6-deoxy-5-ketofructose 1-phosphate synthase [EC:4.1.2.13 2.2.1.11] (K16305)
fructose-bisphosphate aldolase / 2-amino-3,7-dideoxy-D-threo-hept-6-ulosonate synthase [EC:4.1.2.13 2.2.1.10] (K16306)
